MNXR202653: reaction in the MetaNetX namespace

Reaction: (2E)-but-2-enal (MNXM1364431) + hydrogen cyanide (MNXM727657) = (2S,3E)-2-hydroxypent-3-enenitrile (MNXM1379842)
Mass and charge balanced.
Compounds:
- (2E)-but-2-enal (MNXM1364431; chebi:41607), C4H6O, charge 0, SMILES C/C=C/C=O
- hydrogen cyanide (MNXM727657; chebi:18407), CHN, charge 0, SMILES [H]C#N
- (2S,3E)-2-hydroxypent-3-enenitrile (MNXM1379842; chebi:197357), C5H7NO, charge 0, SMILES C/C=C/[C@H](O)C#N

The same reaction in each source database:
- Rhea 77415: (2E)-but-2-enal + hydrogen cyanide = (2S,3E)-2-hydroxypent-3-enenitrile
